Curated chemical-gene interactions, Comparative Toxicogenomics Database
Organism: Gasterosteus aculeatus

The compound results in increased activity of protein:
- CAT (PMID 18161575)

Compound: prochloraz (MeSH C045362)
